Pathway figure: Outline of engineering designs in the present study representing metabolism relevant to glutamate production from aerial nitrogen using K. oxytoca
Paper: Glutamate production from aerial nitrogen using the nitrogen-fixing bacterium Klebsiella oxytoca. Daisuke Yoshidome, et al. Commun Biol. 2024;7:443. PMC11009414, F1

Caption: Engineering designs in this study were emphasized with red color. Klebsiella Dextrose Citrate medium (KDC medium) containing 7.5 g L−1 each of glucose and citrate was used to enhance the nitrogenase activity of K. oxytoca NG13. Citrate synthase from C. glutamicum (CgCS) and the Na+-dependent citrate symporter from NG13 (CitS) were overproduced to increase the carbon flux to 2-OG, a direct precursor of glutamate. ϕ90 plates were used to increase the aerial nitrogen supply to cells and thereby improve the glutamate production titer and rate. Klebsiella Doubled-Dextrose Citrate (KDDC) medium containing 15 g L−1 glucose and 7.5 g L−1 citrate extended the diazotrophic period. Glucose is catabolized by the EMP pathway to produce ATP, and the NifJ-dependent conversion of pyruvate to acetyl-CoA provides electrons to NifF (flavodoxin), which transfers electrons to nitrogenase. The ATP produced is utilized for nitrogen assimilation by the GS-GOGAT pathway. In consideration of ATP production and consumption (highlighted in blue), one mole of glutamate is theoretically produced from 4.5 moles of glucose. Stoichiometry catalyzed by NifJ is expressed by n because other metabolic pathways branching from pyruvate are expected to be active. In the strain overproducing both CgCS and CitS (CgCS+CitS strain), extracellularly produced glutamate originated from citrate only and the carbon flow of CgCS (dotted blue arrow) did not appear to be active.
